A KEGG ortholog group

Functional classification
KEGG Orthology (KO) > Brite Hierarchies > Protein families: genetic information processing > Ribosome biogenesis
Ribosome biogenesis > Eukaryotic type > Other ribosome biogenesis factors

This ortholog is ribosome assembly protein METTL17/RSM22, mitochondrial.
KEGG ortholog K27906
Symbol: METTL17, RSM22

Genes in model organisms
Homo sapiens (human): METTL17
Mus musculus (house mouse): Mettl17
Drosophila melanogaster (fruit fly): CG13126
Caenorhabditis elegans (nematode): metl-17
Saccharomyces cerevisiae (budding yeast): RSM22
Arabidopsis thaliana (thale cress): AT1G64600
Rattus norvegicus (rat): Mettl17
Danio rerio (zebrafish): mettl17
Oryza sativa japonica (Japanese rice): 4342969

Cross-references
COG: COG5459
GO: 1904047

References
Mashkovskaia AV et al. Testing a Hypothesis of 12S rRNA Methylation by Putative METTL17 Methyltransferase. Acta Naturae 15:75-82 (2023) doi:10.32607/actanaturae.25441
Harper NJ et al. Principles of mitoribosomal small subunit assembly in eukaryotes. Nature 614:175-181 (2023) doi:10.1038/s41586-022-05621-0
